Relations of Homo sapiens NUDT5 in KEGG, through Pathway Commons
Pathway Commons derived these pairs by rule from the database's reactions. Any PMIDs belong to those reactions, and may not test the pair.

NUDT5 catalyses a step that follows the step catalysed by CD38 [PMID 8253715, 8394137, 10567213, 10722730, 12717453, 27257257].
NUDT5 catalyses a step that precedes the step catalysed by ACSL4 [PMID 10567213, 10722730, 12717453, 15292367]; ACSM5; ACSS2; ADPGK; ASNS; ASS1; CARNS1; FBP1; HLCS; LIPT1; NADSYN1; PPCS; RBKS; RPIA [PMID 10567213, 10722730, 12717453, 14988808, 17052728, 18462755 and 2 more]; SEPHS1; SLC27A5; TKTL2 [PMID 10567213, 10722730, 12717453, 27257257].